Kinase or kinase group: PDHK2 (pyruvate dehydrogenase kinase 2)
Species: Homo sapiens
Database: Phospho.ELM

Substrates and sites (1):
- PDHA1 (pyruvate dehydrogenase E1 subunit alpha 1): S293 ELQTYRYHGHSMSDPGVSYRT; S300 HGHSMSDPGVSYRTREEIQEV; PMID 11486000, 16436377
